Possible Homo sapiens genes, matched automatically to the figure's text: RBP7, EBF1, LINC00663, NR2F1

Caption: EBF1-mediated oncogenic mechanisms and regulatory network in BCa. (A) EBF1 may promote BCa invasiveness and bone metastasis by activating RBP7 and immune-related pathways, suggesting a potential role in malignant progression. (B) LINC00663 upregulates EBF1, which subsequently activates NR2F1 expression, promoting proliferation, invasion, inflammatory response, and angiogenesis in BCa cells. (C) EBF1 activates the oncogenic lncRNA TMPO-AS1 and forms a positive feedback loop via miR-98-5p, thereby enhancing proliferation, migration, and invasion of BCa cells while inhibiting apoptosis
Paper: Advances in Research on the B-Lineage Transcription Factor EBF1 in Solid Tumors. Qinghua Li, et al. Int J Mol Sci. 2025 Jun;26(11). PMC12154365, F4
Pathway figure: EBF1-mediated oncogenic mechanisms and regulatory network in BCa
